Iofetamine
Homo sapiens, Comparative Toxicogenomics Database, MeSH D020367

Iofetamine results in decreased activity of protein:
- KCNH2 (PMID 28551711)
